NR1H2 (nuclear receptor subfamily 1, group H, member 2)
Signalling relations curated in SPIKE. Organism: Homo sapiens.

- Interacts with: MDFI (IP) [PMID 16189514, 16713569]; RXRA (IP) [PMID 16189514]; RXRB (IP) [PMID 16189514]; NR0B2 (IP) [PMID 16189514]